Glucosides
Homo sapiens, Comparative Toxicogenomics Database, MeSH D005960

Glucosides results in increased expression of protein:
- BAX, CASP3, CASP9 (PMID 33422634)

Glucosides results in decreased expression of protein:
- BCL2 (PMID 33422634)

Interactions in context:
- Glucosides inhibits the reaction [Isoflurophate results in decreased activity of ACHE protein] (PMID 20227398)
- Glucosides inhibits the reaction [Paraoxon results in decreased activity of ACHE protein] (PMID 20227398)
- Glucosides promotes the reaction [Paclitaxel results in increased expression of BAX protein] (PMID 33422634)
- Paclitaxel promotes the reaction [Glucosides results in increased expression of BAX protein] (PMID 33422634)
- Glucosides inhibits the reaction [Isoflurophate results in decreased activity of BCHE protein] (PMID 20227398)
- Glucosides inhibits the reaction [Paraoxon results in decreased activity of BCHE protein] (PMID 20227398)
- Glucosides promotes the reaction [Paclitaxel results in decreased expression of BCL2 protein] (PMID 33422634)
- Glucosides promotes the reaction [Paclitaxel results in increased expression of CASP3 protein] (PMID 33422634)
- Paclitaxel promotes the reaction [Glucosides results in increased expression of CASP3 protein] (PMID 33422634)
- Cholestanols promotes the reaction [Glucosides results in increased expression of CASP9 protein] (PMID 33422634)
- Paclitaxel promotes the reaction [Glucosides results in increased expression of CASP9 protein] (PMID 33422634)
- Glucosides inhibits the reaction [Paclitaxel results in increased expression of TP53 protein] (PMID 33422634)

Effects on cell and tissue processes:
- Glucosides promotes the reaction [Paclitaxel results in increased apoptotic DNA fragmentation], in HeLa Cells (PMID 33422634)
- Glucosides results in increased apoptotic DNA fragmentation, in HeLa Cells (PMID 33422634)
- Paclitaxel promotes the reaction [Glucosides results in increased apoptotic DNA fragmentation], in HeLa Cells (PMID 33422634)
- Glucosides promotes the reaction [Paclitaxel results in increased apoptotic process], in HeLa Cells (PMID 33422634)
- Glucosides results in increased apoptotic process, in HeLa Cells (PMID 33422634)
- Paclitaxel promotes the reaction [Glucosides results in increased apoptotic process], in HeLa Cells (PMID 33422634)
- Glucosides promotes the reaction [Paclitaxel results in decreased cellular metabolic process], in HeLa Cells (PMID 33422634)
- Glucosides results in decreased cellular metabolic process, in HeLa Cells (PMID 33422634)
- Paclitaxel promotes the reaction [Glucosides results in decreased cellular metabolic process], in HeLa Cells (PMID 33422634)
- Glucosides promotes the reaction [Paclitaxel results in increased cysteine-type endopeptidase activity], in HeLa Cells (PMID 33422634)
- Glucosides results in increased cysteine-type endopeptidase activity, in HeLa Cells (PMID 33422634)
- Paclitaxel promotes the reaction [Glucosides results in increased cysteine-type endopeptidase activity], in HeLa Cells (PMID 33422634)
- Glucosides promotes the reaction [[Paclitaxel results in increased negative regulation of mitotic cell cycle] which affects G0 to G1 transition], in HeLa Cells (PMID 33422634)
- [Glucosides results in increased negative regulation of mitotic cell cycle] which affects G0 to G1 transition, in HeLa Cells (PMID 33422634)
- Paclitaxel promotes the reaction [[Glucosides results in increased negative regulation of mitotic cell cycle] which affects G0 to G1 transition], in HeLa Cells (PMID 33422634)
- [Glucosides results in increased negative regulation of mitotic cell cycle] which affects G2/M transition of mitotic cell cycle, in HeLa Cells (PMID 33422634)
- Glucosides results in increased negative regulation of mitotic cell cycle, in HeLa Cells (PMID 33422634)
- Glucosides affects reactive oxygen species metabolic process, in HeLa Cells (PMID 33422634)
- [Glucosides affects reactive oxygen species metabolic process] which results in increased abundance of Reactive Oxygen Species, in HeLa Cells (PMID 33422634)
- Glucosides promotes the reaction [[Paclitaxel affects reactive oxygen species metabolic process] which results in increased abundance of Reactive Oxygen Species], in HeLa Cells (PMID 33422634)
- Paclitaxel promotes the reaction [[Glucosides affects reactive oxygen species metabolic process] which results in increased abundance of Reactive Oxygen Species], in HeLa Cells (PMID 33422634)
- Glucosides affects regulation of mitochondrial membrane potential, in HeLa Cells, Mitochondria (PMID 33422634)
- Glucosides promotes the reaction [Paclitaxel affects regulation of mitochondrial membrane potential], in HeLa Cells, Mitochondria (PMID 33422634)
- Paclitaxel promotes the reaction [Glucosides affects regulation of mitochondrial membrane potential], in HeLa Cells, Mitochondria (PMID 33422634)
